BTBD16 (Homo sapiens): relations recorded in Comparative Toxicogenomics Database

BTBD16 is affected by 4,4'-sulfonyldiphenol [PMID 31601247]; Lactic Acid [PMID 30851411]; O-methyleugenol [PMID 32234424]; Rosiglitazone [PMID 25572481]; aflatoxin B1 [PMID 22100608, 30157460]; aristolochic acid A [PMID 33212167]; benzo[a]pyrene [PMID 27901495, 32234424]; copper(II) sulfate [PMID 19549813]; silicon dioxide [PMID 25895662]; valproic acid [PMID 29154799].